Organism: Homo sapiens
Source: CollecTRI2
Regulator class: DNA-binding transcription factor
Content: signed links from curated resources and from text mining of abstracts (ExTRI2); counts in brackets are statements of an increase or a decrease

Activated targets (2):
- PARP1 (poly(ADP-ribose) polymerase 1): ExTRI2; PMID 37823600
- PRKDC (protein kinase, DNA-activated, catalytic subunit): ExTRI2; PMID 37823600

Regulator: ZNF432 (zinc finger protein 432)
